ZC3H7A (zinc finger CCCH-type containing 7A)
Signalling relations curated in SPIKE. Organism: Homo sapiens.

- Interacts with: PAK1 (Y2H) [PMID 20936779]; COL7A1 (IP) [PMID 16169070]